Phospholipid metabolism in Dichelobacter nodosus (strain VCS1703A)

Class: Lipid metabolism

Member: Phosphate acyltransferase, gene plsX (DNO_1206), UniProt A5EXD6, EC 2.3.1.274
  a fatty acyl-[ACP] + phosphate = an acyl phosphate + holo-[ACP] [RHEA:42292]
  Location: Cytoplasm
  Evidence for the pathway: by sequence model
